One subsystem of Feist2007_EcMetabol_flux1 (BioModels MODEL3023609334), a genome-scale metabolic model of Escherichia coli: 8 reactions and 10 genes.

reaction | equation | compartment | EC | gene rule | PMID
Isocitrate lyase | Isocitrate -> Glyoxylate + Succinate | cytosol | 4.1.3.1 | aceA [b4015] | -
malate synthase | Acetyl CoA + Glyoxylate + H2O -> Coenzyme A + H + L Malate | cytosol | 4.1.3.2 | aceB [b4014] or glcB [b2976] | -
malic enzyme NAD | L Malate + Nicotinamide adenine dinucleotide -> CO2 + Nicotinamide adenine dinucleotide reduced + Pyruvate | cytosol | 1.1.1.38 | maeA [b1479] | -
malic enzyme NADP | L Malate + Nicotinamide adenine dinucleotide phosphate -> CO2 + Nicotinamide adenine dinucleotide phosphate reduced + Pyruvate | cytosol | 1.1.1.40 | maeB [b2463] | -
inorganic diphosphatase | H2O + Diphosphate -> H + 2 Phosphate | cytosol | 3.6.1.1 | ppa [b4226] or ppx [b2502] or umpG [b2744] | -
inorganic triphosphatase | H2O + Inorganic triphosphate -> H + Phosphate + Diphosphate | cytosol | 3.6.1.1 | umpG [b2744] or ppx [b2502] | -
phosphoenolpyruvate carboxylase | CO2 + H2O + Phosphoenolpyruvate -> H + Oxaloacetate + Phosphate | cytosol | 4.1.1.31 | ppc [b3956] | -
phosphoenolpyruvate carboxykinase | ATP + Oxaloacetate -> ADP + CO2 + Phosphoenolpyruvate | cytosol | 4.1.1.49 | pck [b3403] | -

Genes: aceA, aceB, glcB, maeA, maeB, ppa, ppx, umpG, ppc, pck

Subsystem: Anaplerotic Reactions